Organism: Pseudomonas aeruginosa PAO1
Location: Cytoplasmic
General function: photosynthesis, chlorophyll biosynthetic process, DNA replication
Specific function: magnesium chelatase activity, DNA binding, ATP binding

Protein: conserved hypothetical protein (PA5290); also called yifB